MNXR105469: Active transport

Reaction: (R)-carnitine [side 1] + propanoyl-CoA [side 2] = (R)-carnitine [side 2] + propanoyl-CoA [side 1]
Mass and charge balanced. Transport between compartments.
Compounds:
- (R)-carnitine (MNXM1105737; chebi:16347), C7H15NO3, charge 0, SMILES C[N+](C)(C)C[C@H](O)CC(=O)[O-]
- propanoyl-CoA (MNXM1364266; chebi:57392), C24H36N7O17P3S, charge -4, SMILES CCC(=O)SCCNC(=O)CCNC(=O)[C@H](O)C(C)(C)COP(=O)([O-])OP(=O)([O-])OC[C@H]1O[C@@H](N2C=NC3=C2N=CN=C3N)[C@H](O)[C@@H]1OP(=O)([O-])[O-]

The same reaction in each source database:
- BiGG r1400 (Active transport): L-Carnitine [cytosol] + Propanoyl-CoA [mitochondrion] = Propanoyl-CoA [cytosol] + L-Carnitine [mitochondrion]
